Caption: Agonist binding to MORs can result in the activation of multiple downstream pathways. Different agonists can selectively activate one or a number of these pathways that give rise to agonist-selective signaling through a single receptor subtype. G protein-dependent processes include the regulation of ion channels and inhibition of adenylyl cylase. Mechanisms involved in desensitization may involve selective activation of one or another kinase dependent pathway. G protein-independent processes, including the steps leading to endocytosis and interactions with scaffolding molecules and kinases, may influence MOR signaling by both direct and potentially indirect mechanisms.
Paper: Regulation of µ-Opioid Receptors: Desensitization, Phosphorylation, Internalization, and Tolerance. John T. Williams, et al. Pharmacol Rev. 2013 Jan;65(1):223-254. PMC3565916, F2
Pathway figure: Agonist binding to MORs can result in the activation of multiple downstream pathways
